DUMP biosynthesis in Tropheryma whipplei (strain Twist) (Whipple's bacillus)

Class: Pyrimidine metabolism

Sub-pathway: dUMP from dCTP
Step 1 of 1: dCTP deaminase, dUMP-forming, gene dcd (TWT_787), UniProt Q820X8, EC 3.5.4.30
  dCTP + 2 H2O = dUMP + NH4(+) + diphosphate [RHEA:19205]
  Evidence for the pathway: by sequence model

Sub-pathway: dUMP from dCTP (dUTP route)
Step 2 of 2: Deoxyuridine 5'-triphosphate nucleotidohydrolase, gene dut (TWT_487), UniProt Q83G43, EC 3.6.1.23
  dUTP + H2O = dUMP + diphosphate + H(+) [RHEA:10248]
  Cofactors: Mg(2+)
  Evidence for the pathway: by sequence model
